Kinetic measurements of one enzymatic reaction
Candida tropicalis: acyl-CoA oxidase (EC 1.3.3.6), POX4 (P06598), POX5 (P08790), POX2 (P11356). Source: Acyl-CoA oxidase from Candida tropicalis (PMID 518611).
  forward direction; cofactor FAD; rate law Michaelis-Menten; pH 7.4, 30 °C; concentration(unknown compound) 0.00125 to 0.0125 mg/ml, Km(Octanoyl-CoA) 4.25e-05 M, Vmax 0.0001517 mol s^-1 g^-1, concentration(FAD) 1e-05 M
Rattus norvegicus: acyl-CoA oxidase (EC 1.3.3.6), Acox3 (Q63448). Source: Acyl-CoA oxidase activity and peroxisomal fatty acid oxidation in rat tissues (PMID 3342250).
  forward direction; tissue liver; pH 7.4, 37 °C; Km(Octanoyl-CoA) 8.7e-05 ± 4.5e-05 M, specific enz. activity 0.000125 katal l^-1
Rattus norvegicus: acyl-CoA oxidase (EC 1.3.3.6), Acox3 (Q63448). Source: Purification and Properties of Acyl-CoA Oxidase from Rat Liver (PMID 7400120).
  forward direction; tissue liver; 30 °C; Vmax 4.5e-05 katal g^-1, concentration(Octanoyl-CoA) 0 to 5e-05 M, Km(Octanoyl-CoA) 5.88e-05 M

Reaction: O2 + Octanoyl-CoA <-> H2O2 + trans-Oct-2-enoyl-CoA (SABIO-RK)
MetaNetX Reaction: MNXR151215
Rhea Reaction: 40177 40176 40178 40175
MetaCyc Reaction: RXN-12669